SEC24D (SEC24 family, member D (S. cerevisiae))
Signalling relations curated in SPIKE. Organism: Homo sapiens.

- Upstream: MIR605 inhibits (-) SEC24D. real time PCR [Lee 2009, PMID 19336450]
- Interacts with: LMO4 (Y2H) [PMID 15231748]; SEC23B (IP) [PMID 16189514]; CDK18 (Y2H) [PMID 16091426]; CDK16 (Y2H) [PMID 16091426]